Sphingolipids metabolism in nervous cells
Brain Ceramide Metabolism in the Control of Energy Balance. Céline Cruciani-Guglielmacci, et al. Front Physiol. 2017;8:787. PMC5643460, Figure 1

Sphingolipids metabolism in nervous cells. In mammals, there are two main pathways to produce sphingolipids: (A) the catabolic sphingomylinase pathway that takes place in the lysosomal and plasma membranes and leads to the degradation of sphingomyelin (SM) into ceramides by Sphingomyelinases (SM); (B) the de novo synthesis pathway which starts on the cytoplasmic face of the endoplasmic reticulum (ER) with the condensation of Palmitoyl-CoA and L-Serine to form 3-ketosphinganine. (C) Then, ceramides are transported to the Golgi apparatus to be metabolized into more complex sphingolipids such as glucosyl-ceramides and sphingomyelin.

Text mining of the figure suggests these Homo sapiens genes: AGXT
